Organism: Homo sapiens
Source: TRRUST v2
Content: regulatory links found by sentence-based text mining and checked by hand

Activated targets (8):
- CCNE1 (cyclin E1): PMID 12029633, 14618416
- CDK1 (cyclin dependent kinase 1): PMID 14618416
- DHFR (dihydrofolate reductase): PMID 14618416
- MYBL2 (MYB proto-oncogene like 2): PMID 14618416
- NRIP1 (nuclear receptor interacting protein 1): PMID 22629304
- PCNA (proliferating cell nuclear antigen): PMID 14618416
- RRM1 (ribonucleotide reductase catalytic subunit M1): PMID 14618416
- TYMS (thymidylate synthetase): PMID 14618416

Repressed targets (1):
- TP53 (tumor protein p53): PMID 8557038

Targets, direction not stated (1):
- CAV1 (caveolin 1): PMID 10684646

Transcription factor: TFDP1 (transcription factor Dp-1)
